N(7)-methylguanine-tRNA biosynthesis in Kluyveromyces lactis (strain ATCC 8585 / CBS 2359 / DSM 70799 / NBRC 1267 / NRRL Y-1140 / WM37) (Yeast) (Candida sphaerica)

Class: tRNA modification

Member: tRNA (guanine-N(7)-)-methyltransferase, gene TRM8 (KLLA0A03245g), UniProt Q6CY47, EC 2.1.1.33
  guanosine(46) in tRNA + S-adenosyl-L-methionine = N(7)-methylguanosine(46) in tRNA + S-adenosyl-L-homocysteine [RHEA:42708]
  Location: Nucleus
  Function: Catalyzes the formation of N(7)-methylguanine at position 46 (m7G46) in tRNA.
  Evidence for the pathway: by sequence model
Member: tRNA (guanine-N(7)-)-methyltransferase non-catalytic subunit TRM82, gene TRM82 (KLLA0D17116g), UniProt Q6CQH2
  Location: Nucleus
  Function: Required for the formation of N(7)-methylguanine at position 46 (m7G46) in tRNA. In the complex, it is required to stabilize and induce conformational changes of the catalytic subunit.
  Evidence for the pathway: by sequence model
